AKT1: innate immunity interactions
Curated in InnateDB. Organism: Homo sapiens.

- AKT1 interacts with CLIP3 (physical association). anti tag coimmunoprecipitation, kidney cell line, PMID 19139280; pull down, kidney cell line, PMID 19139280; affinity chromatography technology, PMID 19139280
- AKT1 interacts with EGR1 (physical association; AKT1 dna). chromatin immunoprecipitation array, monocyte, peripheral blood, PMID 19374776
- AKT1 interacts with GSK3B (phosphorylation reaction). in-gel kinase assay, epithelial cell, breast adenocarcinoma cell line, PMID 17693255
- AKT1 interacts with IMPDH2 (physical association). two hybrid, PMID 10930578; pull down, epithelial cell, breast adenocarcinoma cell line, PMID 10930578; affinity chromatography technology, PMID 10930578
- AKT1 interacts with IRF3 (physical association). anti tag coimmunoprecipitation, epithelial cell, embryonic kidney cell line, PMID 21106850
- AKT1 interacts with MAP3K11 (physical association). coimmunoprecipitation, liver cancer cell, PMID 12458207; affinity chromatography technology, PMID 12458207
- AKT1 interacts with MAPKAP1 (physical association). coimmunoprecipitation, kidney cell line, PMID 16962653; affinity chromatography technology, PMID 16962653; affinity chromatography technology, PMID 18566586; anti tag coimmunoprecipitation, PMID 24670654
- AKT1 interacts with NPM1 (physical association). pull down, adrenal medulla cell, pheochromocytoma cell line, PMID 18931307; anti tag coimmunoprecipitation, adrenal medulla cell, pheochromocytoma cell line, PMID 18931307; affinity chromatography technology, PMID 18931307
- AKT1 interacts with PAWR (physical association). coimmunoprecipitation, epithelial cell, prostate adenocarcinoma cell, PMID 16209943
- AKT1 interacts with PEA15 (physical association). pull down, PMID 12808093
- AKT1 interacts with PHLPP2 (physical association). coimmunoprecipitation, lung cancer cell line, PMID 17386267; anti tag coimmunoprecipitation, PMID 24670654
- AKT1 interacts with PLEKHO1 (physical association). two hybrid, PMID 17942896; pull down, PMID 17942896; anti tag coimmunoprecipitation, kidney cell line, PMID 17942896; affinity chromatography technology, PMID 17942896
- AKT1 interacts with PRKCD (physical association). coimmunoprecipitation, PMID 11410591
- AKT1 interacts with PTK6 (physical association). anti tag coimmunoprecipitation, fibroblast, kidney, PMID 15539407
- AKT1 interacts with SETDB1 (physical association). two hybrid, PMID 17577629; coimmunoprecipitation, kidney cell line, PMID 17577629; affinity chromatography technology, PMID 17577629; pull down, PMID 17577629; anti tag coimmunoprecipitation, PMID 17577629; anti bait coimmunoprecipitation, PMID 17577629
- AKT1 interacts with SMARCC1 (physical association). coimmunoprecipitation, epithelial cell, cervical cancer cell line, PMID 16568092; pull down, PMID 16568092; affinity chromatography technology, PMID 16568092
- AKT1 interacts with SMARCC2 (physical association). coimmunoprecipitation, epithelial cell, cervical cancer cell line, PMID 16568092; affinity chromatography technology, PMID 16568092
- AKT1 interacts with STAU1 (physical association). tandem affinity purification, epithelial cell, embryonic kidney cell line, PMID 15121898
- AKT1 interacts with STK4 (physical association). anti bait coimmunoprecipitation, PMID 17932490; anti tag coimmunoprecipitation, PMID 17932490; coimmunoprecipitation, epithelial cell, embryonic kidney cell line, PMID 19940129; affinity chromatography technology, PMID 19940129; affinity chromatography technology, PMID 17932490
- AKT1 interacts with TBK1 (physical association). anti tag coimmunoprecipitation, epithelial cell, embryonic kidney cell line, PMID 21106850; anti bait coimmunoprecipitation, epithelial cell, embryonic kidney cell line, PMID 21106850
- AKT1 interacts with THEM4 (physical association). anti tag coimmunoprecipitation, fibroblast, kidney, PMID 11598301; affinity chromatography technology, PMID 11598301; anti bait coimmunoprecipitation, PMID 22309289; anti tag coimmunoprecipitation, PMID 19541650; anti tag coimmunoprecipitation, PMID 24670654
- AKT1 interacts with Usp8 (physical association). anti tag coimmunoprecipitation, kidney cell line, PMID 17210635
- AKT1 interacts with WEE1 (physical association). anti tag coimmunoprecipitation, kidney cell line, PMID 15964826; coimmunoprecipitation, kidney cell line, PMID 15964826
- AKT1 interacts with YBX1 (physical association). coimmunoprecipitation, PMID 15806160; affinity chromatography technology, PMID 15806160
- AKT1 physically interacts with IL1R1 (physical interaction). coimmunoprecipitation, kidney cell line, PMID 12906710
- AKT1 physically interacts with IRAK1 (physical interaction). coimmunoprecipitation, kidney cell line, PMID 11976320
- AKT1 physically interacts with ITGB1 (physical interaction). anti tag coimmunoprecipitation, epithelial cell, cervical cancer cell line, PMID 16256741
- AKT1 physically interacts with MAP2K4 (physical interaction). coimmunoprecipitation, epithelial cell, prostate adenocarcinoma cell, PMID 15998799; enzymatic study, PMID 11707464
- AKT1 physically interacts with MAPK8IP1 (physical interaction). coimmunoprecipitation, epithelial cell, prostate cancer cell line, PMID 15998799
- APPL1 interacts with AKT1 (physical association). coimmunoprecipitation, epithelial cell, ovary cancer cell, PMID 10490823; affinity chromatography technology, PMID 12621049; proximity ligation assay, PMID 25241761
- BCL10 interacts with AKT1 (physical association). coimmunoprecipitation, epithelial cell, breast adenocarcinoma cell line, PMID 16280327; pull down, epithelial cell, breast adenocarcinoma cell line, PMID 16280327; affinity chromatography technology, PMID 16280327
- CCDC88A interacts with AKT1 (physical association). two hybrid, PMID 16139227; affinity chromatography technology, PMID 15753085
- CHUK physically interacts with AKT1 (physical interaction). coimmunoprecipitation, kidney cell line, PMID 10485710; enzymatic study, PMID 10485710
- Cleavage reaction involving AKT1 and CASP3 (cleavage reaction; CASP3 as enzyme, AKT1 as enzyme target). protease assay, PMID 17544405; enzymatic study, PMID 17544405
- Complex of 3 interactors (phosphorylation reaction). protein kinase assay, embryonic fibroblast cell line, PMID 18411301
- Complex of 3 interactors (phosphorylation reaction; AKT1 as enzyme target). protein kinase assay, kidney cell line, PMID 15718470; protein kinase assay, epithelial cell, cervical cancer cell line, PMID 16603397; in-gel kinase assay, kidney cell line, PMID 17545609; protein kinase assay, epithelial cell, cervical cancer cell line, PMID 18411301
- Complex of 3 interactors (physical association). anti bait coimmunoprecipitation, skin, PMID 11585925; anti tag coimmunoprecipitation, keratinocyte cell line, PMID 11585925
- Complex of 3 interactors (physical association). coimmunoprecipitation, epithelial cell, cervical cancer cell line, PMID 16256741
- Complex of 4 interactors (phosphorylation reaction). protein kinase assay, epithelial cell, cervical cancer cell line, PMID 18566586; protein kinase assay, kidney cell line, PMID 16919458
- Complex of 4 interactors (phosphorylation reaction). protein kinase assay, kidney cell line, PMID 18411301
- HSP90AA1 interacts with AKT1 (physical association). anti tag coimmunoprecipitation, kidney cell line, PMID 10995457; affinity chromatography technology, PMID 12176997; affinity chromatography technology, PMID 10995457; affinity chromatography technology, PMID 12586360; affinity chromatography technology, PMID 21767636; affinity chromatography technology, PMID 15843522; affinity chromatography technology, PMID 16027165; coimmunoprecipitation, umbilical vein endothelial cell, PMID 12586360; coimmunoprecipitation, natural killer cell, lymphoma cell line, PMID 15843522
- HSP90AB1 interacts with AKT1 (physical association). anti tag coimmunoprecipitation, kidney cell line, PMID 10995457; affinity chromatography technology, PMID 10995457
- IKBKG interacts with AKT1 (physical association). affinity chromatography technology, PMID 20837477; protein array, PMID 20098747
- IRAK2 physically interacts with AKT1 (physical interaction). anti tag coimmunoprecipitation, kidney cell line, PMID 12906710
- PHLPP1 interacts with AKT1 (physical association). coimmunoprecipitation, lung cancer cell line, PMID 17386267; affinity chromatography technology, PMID 20605778; affinity chromatography technology, PMID 15808505
- PRKCZ interacts with AKT1 (physical association). coimmunoprecipitation, epithelial cell, breast adenocarcinoma cell line, PMID 18353613; affinity chromatography technology, PMID 10085094; anti bait coimmunoprecipitation, PMID 18650932; affinity chromatography technology, PMID 18353613; affinity chromatography technology, PMID 18650932
- Phosphorylation of BCL10 by AKT1 (phosphorylation reaction; AKT1 as enzyme, BCL10 as enzyme target). protein kinase assay, epithelial cell, breast adenocarcinoma cell line, PMID 16280327
- Phosphorylation of PEA15 by AKT1 (phosphorylation reaction; AKT1 as enzyme, PEA15 as enzyme target). in-gel kinase assay, kidney cell line, PMID 12808093
- Phosphorylation of PPARGC1A by AKT1 (phosphorylation reaction; AKT1 as enzyme, PPARGC1A as enzyme target). in-gel kinase assay, PMID 17554339
- Phosphorylation of CTNND2 by AKT1 (phosphorylation reaction; AKT1 as enzyme, CTNND2 as enzyme target). protein kinase assay, epithelial cell, kidney cell line, PMID 17993462; in-gel kinase assay, epithelial cell, embryonic fibroblast cell line, PMID 17993462
- Phosphorylation of Bad by AKT1 (phosphorylation reaction; AKT1 as enzyme, Bad as enzyme target). in-gel kinase assay, PMID 15722337; protein kinase assay, PMID 12535517
- Phosphorylation of CARHSP1 by AKT1 (phosphorylation reaction; AKT1 as enzyme, CARHSP1 as enzyme target). in-gel kinase assay, PMID 15910284; protein kinase assay, PMID 15910284
- Phosphorylation of Cdkn1a by AKT1 (phosphorylation reaction; AKT1 as enzyme, Cdkn1a as enzyme target). in-gel kinase assay, PMID 16982699
- Phosphorylation of GRB10 by AKT1 (phosphorylation reaction; AKT1 as enzyme, GRB10 as enzyme target). in-gel kinase assay, PMID 15722337
- Phosphorylation of Sh3bp4 by AKT1 (phosphorylation reaction; AKT1 as enzyme, Sh3bp4 as enzyme target). protein kinase assay, PMID 19122209
- Phosphorylation of Prph by AKT1 (phosphorylation reaction; AKT1 as enzyme, Prph as enzyme target). in-gel kinase assay, PMID 17569669
- Phosphorylation of Cdkn1b by AKT1 (phosphorylation reaction; AKT1 as enzyme, Cdkn1b as enzyme target). in-gel kinase assay, PMID 16780593; protein kinase assay, PMID 16780593
- Phosphorylation of CDKN1B by AKT1 (phosphorylation reaction; AKT1 as enzyme, CDKN1B as enzyme target). experimental interaction detection, PMID 12042314; in-gel kinase assay, PMID 16780593; protein kinase assay, PMID 16780593; in-gel kinase assay, kidney cell line, PMID 12042314; protein kinase assay, PMID 14504289; coimmunoprecipitation, PMID 12042314
- Phosphorylation of NCF1 by AKT1 (phosphorylation reaction; AKT1 as enzyme, NCF1 as enzyme target). in-gel kinase assay, PMID 12734380; protein kinase assay, PMID 12734380
- Phosphorylation of AKT1 by AKT1 (phosphorylation reaction; AKT1 as enzyme, AKT1 as enzyme target). in-gel kinase assay, PMID 11956222; in-gel kinase assay, PMID 15998322
- Phosphorylation of AKT1 by AKT1 (phosphorylation; AKT1 as enzyme, AKT1 as enzyme target). in-gel kinase assay, PMID 11579209
- Phosphorylation of AKT1 by PHLPP2 (dephosphorylation reaction; PHLPP2 as enzyme, AKT1 as enzyme target). phosphatase assay, PMID 17386267
- Phosphorylation of AKT1 by TBK1 (phosphorylation reaction; TBK1 as enzyme, AKT1 as enzyme target). protein kinase assay, PMID 21106850
- Phosphorylation of AKT1 by SRC (phosphorylation reaction; SRC as enzyme, AKT1 as enzyme target). in-gel kinase assay, PMID 18283331
- Phosphorylation of AKT1 by PDK1 (phosphorylation; PDK1 as enzyme, AKT1 as enzyme target). protein kinase assay, PMID 9512493
- Phosphorylation of CHUK by AKT1 (phosphorylation; CHUK as enzyme target, AKT1 as enzyme). protein kinase assay, kidney cell line, PMID 10485710
- Phosphorylation of ACAP1 by AKT1 (phosphorylation; ACAP1 as enzyme target, AKT1 as enzyme). in-gel kinase assay, PMID 16256741
- Phosphorylation of SMARCB1 by AKT1 (phosphorylation reaction; AKT1 as enzyme, SMARCB1 as enzyme target). protein kinase assay, PMID 16568092
- Phosphorylation of FOXO1 by AKT1 (phosphorylation reaction; AKT1 as enzyme, FOXO1 as enzyme target). protein kinase assay, kidney cell line, PMID 11237865; in-gel kinase assay, PMID 10358075; protein kinase assay, PMID 10358075
- Phosphorylation of CTNNB1 by AKT1 (phosphorylation reaction; AKT1 as enzyme, CTNNB1 as enzyme target). in-gel kinase assay, PMID 17287208
- Phosphorylation of YWHAZ by AKT1 (phosphorylation reaction; AKT1 as enzyme, YWHAZ as enzyme target). in-gel kinase assay, PMID 11956222
- Phosphorylation of MAP2K4 by AKT1 (phosphorylation; MAP2K4 as enzyme target, AKT1 as enzyme). protein kinase assay, epithelial cell, prostate cancer cell line, PMID 15998799
- Phosphorylation of SMARCC1 by AKT1 (phosphorylation reaction; AKT1 as enzyme, SMARCC1 as enzyme target). protein kinase assay, PMID 16568092
- Phosphorylation of IMPDH2 by AKT1 (phosphorylation reaction; AKT1 as enzyme, IMPDH2 as enzyme target). in-gel kinase assay, PMID 10930578
- Phosphorylation of TBC1D4 by AKT1 (phosphorylation reaction; AKT1 as enzyme, TBC1D4 as enzyme target). protein kinase assay, PMID 11994271
- Phosphorylation of METTL1 by AKT1 (phosphorylation reaction; AKT1 as enzyme, METTL1 as enzyme target). in-gel kinase assay, PMID 15861136
- Phosphorylation of SH3RF1 by AKT1 (phosphorylation reaction; AKT1 as enzyme, SH3RF1 as enzyme target). in-gel kinase assay, PMID 17535800
- Phosphorylation of MDM2 by AKT1 (phosphorylation reaction; AKT1 as enzyme, MDM2 as enzyme target). experimental interaction detection, PMID 15527798; in-gel kinase assay, PMID 11504915; protein kinase assay, PMID 11504915; protein kinase assay, PMID 15169778; protein kinase assay, PMID 19166854
- Phosphorylation of PFKFB3 by AKT1 (phosphorylation reaction; AKT1 as enzyme, PFKFB3 as enzyme target). in-gel kinase assay, PMID 15896703
- Phosphorylation of GSK3B by AKT1 (phosphorylation; GSK3B as enzyme target, AKT1 as enzyme). protein kinase assay, PMID 16282323; in-gel kinase assay, PMID 16282323
- Phosphorylation of BAD by AKT1 (phosphorylation; AKT1 as enzyme, BAD as enzyme target). protein kinase assay, epithelial cell, prostate cancer cell line, PMID 15998799
- Phosphorylation of NUAK1 by AKT1 (phosphorylation reaction; AKT1 as enzyme, NUAK1 as enzyme target). in-gel kinase assay, liver cancer cell, PMID 12409306
- Phosphorylation of GATA2 by AKT1 (phosphorylation reaction; AKT1 as enzyme, GATA2 as enzyme target). in-gel kinase assay, PMID 15837948
- Phosphorylation of BAX by AKT1 (phosphorylation reaction; AKT1 as enzyme, BAX as enzyme target). in-gel kinase assay, neutrophil, blood, PMID 14766748
- Phosphorylation of ATXN1 by AKT1 (phosphorylation reaction; AKT1 as enzyme, ATXN1 as enzyme target). in-gel kinase assay, PMID 12757707; protein kinase assay, PMID 12757707
- Phosphorylation of AKT1S1 by AKT1 (phosphorylation reaction; AKT1 as enzyme, AKT1S1 as enzyme target). in-gel kinase assay, PMID 12524439; protein kinase assay, PMID 12524439
- Phosphorylation of GATA1 by AKT1 (phosphorylation reaction; AKT1 as enzyme, GATA1 as enzyme target). protein kinase assay, megakaryocytic leukemia cell line, PMID 16107690
- Phosphorylation of PAK1 by AKT1 (phosphorylation; AKT1 as enzyme, PAK1 as enzyme target). protein kinase assay, PMID 14585966
- Phosphorylation of BCL2L11 by AKT1 (phosphorylation reaction; AKT1 as enzyme, BCL2L11 as enzyme target). in-gel kinase assay, PMID 16282323
- Phosphorylation of GAB2 by AKT1 (phosphorylation reaction; AKT1 as enzyme, GAB2 as enzyme target). in-gel kinase assay, PMID 11782427
- Phosphorylation of AR by AKT1 (phosphorylation reaction; AKT1 as enzyme, AR as enzyme target). in-gel kinase assay, epithelial cell, prostate cancer cell line, PMID 11404460
- Phosphorylation of FOXO4 by AKT1 (phosphorylation reaction; AKT1 as enzyme, FOXO4 as enzyme target). protein kinase assay, PMID 14690436
- Phosphorylation of STK4 by AKT1 (phosphorylation reaction; AKT1 as enzyme, STK4 as enzyme target). in-gel kinase assay, epithelial cell, embryonic kidney cell line, PMID 19940129
- Phosphorylation of HTT by AKT1 (phosphorylation reaction; AKT1 as enzyme, HTT as enzyme target). protein kinase assay, epithelial cell, cervical cancer cell line, PMID 15843398
- Phosphorylation of TP53RK by AKT1 (phosphorylation reaction; AKT1 as enzyme, TP53RK as enzyme target). in-gel kinase assay, PMID 17712528; protein kinase assay, PMID 17712528
- Phosphorylation of PTPN1 by AKT1 (phosphorylation; AKT1 as enzyme, PTPN1 as enzyme target). in-gel kinase assay, fibroblast, embryonic fibroblast cell line, PMID 11579209
- Phosphorylation of AK1 by AKT1 (phosphorylation reaction; AKT1 as enzyme, AK1 as enzyme target). in-gel kinase assay, PMID 12042314
- Phosphorylation of PDCD4 by AKT1 (phosphorylation reaction; AKT1 as enzyme, PDCD4 as enzyme target). protein kinase assay, PMID 16357133
- Phosphorylation of CSDC2 by AKT1 (phosphorylation reaction; AKT1 as enzyme, CSDC2 as enzyme target). in-gel kinase assay, PMID 15910284; protein kinase assay, PMID 15910284
- Phosphorylation of SYTL1 by AKT1 (phosphorylation reaction; AKT1 as enzyme, SYTL1 as enzyme target). in-gel kinase assay, PMID 15998322; protein kinase assay, PMID 15998322
- Phosphorylation of MAP3K5 by AKT1 (phosphorylation reaction; AKT1 as enzyme, MAP3K5 as enzyme target). in-gel kinase assay, PMID 11154276
- Phosphorylation of YBX1 by AKT1 (phosphorylation reaction; AKT1 as enzyme, YBX1 as enzyme target). in-gel kinase assay, PMID 15806160
- RAF1 physically interacts with AKT1 (physical interaction). coimmunoprecipitation, epithelial cell, ovary adenocarcinoma cell line, PMID 12087097; anti tag coimmunoprecipitation, epithelial cell, ovary adenocarcinoma cell line, PMID 12087097; protein kinase assay, PMID 12087097; enzymatic study, PMID 10576742
- RAF1 physically interacts with AKT1 (physical interaction; RAF1 as enzyme target, AKT1 as enzyme). coimmunoprecipitation, epithelial cell, ovary adenocarcinoma cell line, PMID 12087097; anti tag coimmunoprecipitation, epithelial cell, ovary adenocarcinoma cell line, PMID 12087097; protein kinase assay, PMID 12087097; enzymatic study, PMID 10576742
- SMARCB1 interacts with AKT1 (physical association). coimmunoprecipitation, epithelial cell, cervical cell line, PMID 16568092; pull down, PMID 16568092; affinity chromatography technology, PMID 16568092
- TCL1A interacts with AKT1 (physical association). coimmunoprecipitation, kidney cell line, PMID 10716693; pull down, kidney cell line, PMID 10716693; coimmunoprecipitation, T-lymphoblast, PMID 11707444; affinity chromatography technology, PMID 12009899; affinity chromatography technology, PMID 10983986; affinity chromatography technology, PMID 11707444; two hybrid, PMID 25416956
- TERT interacts with AKT1 (physical association). anti bait coimmunoprecipitation, PMID 18775701; affinity chromatography technology, PMID 15843522; affinity chromatography technology, PMID 18775701; coimmunoprecipitation, natural killer cell, lymphoma cell line, PMID 15843522